Equation: D-galactose + NAD(+) = D-galactono-1,5-lactone + NADH + H(+)
Left side:
- D-galactose [D-galactopyranose]: CHEBI:4139; formula C6H12O6, charge 0; SMILES OC[C@H]1OC(O)[C@H](O)[C@@H](O)[C@H]1O
- NAD(+) [NAD(1−)]: CHEBI:57540; formula C21H26N7O14P2, charge -1; SMILES NC(=O)c1ccc[n+]([C@@H]2O[C@H](COP(=O)([O-])OP(=O)([O-])OC[C@H]3O[C@@H](n4cnc5c(N)ncnc54)[C@H](O)[C@@H]3O)[C@@H](O)[C@H]2O)c1
Right side:
- D-galactono-1,5-lactone: CHEBI:15945; formula C6H10O6, charge 0; SMILES O=C1O[C@H](CO)[C@H](O)[C@H](O)[C@H]1O
- NADH [NADH(2−)]: CHEBI:57945; formula C21H27N7O14P2, charge -2; SMILES NC(=O)C1=CN([C@@H]2O[C@H](COP(=O)([O-])OP(=O)([O-])OC[C@H]3O[C@@H](n4cnc5c(N)ncnc54)[C@H](O)[C@@H]3O)[C@@H](O)[C@H]2O)C=CC1
- H(+) [hydron]: CHEBI:15378; formula H, charge 1; SMILES [H+]
Reaction SMILES (left to right): OC[C@H]1OC(O)[C@H](O)[C@@H](O)[C@H]1O.NC(=O)C1=CC=C[N+]([C@@H]2O[C@H](COP(=O)([O-])OP(=O)([O-])OC[C@H]3O[C@@H](N4C=NC5=C4N=CN=C5N)[C@H](O)[C@@H]3O)[C@@H](O)[C@H]2O)=C1>>O=C1O[C@H](CO)[C@H](O)[C@H](O)[C@H]1O.NC(=O)C1=CN([C@@H]2O[C@H](COP(=O)([O-])OP(=O)([O-])OC[C@H]3O[C@@H](N4C=NC5=C4N=CN=C5N)[C@H](O)[C@@H]3O)[C@@H](O)[C@H]2O)C=CC1.[H+]
Status: approved, chemically balanced.
Specific form of: an aldopyranose + NAD(+) = aldono-1,5-lactone + NADH + H(+) (RHEA:15917)

Literature: PMID:16556607, PMID:12824170, PMID:3827812

Enzyme classification: EC 1.1.1.359, aldose 1-dehydrogenase [NAD(P)(+)]
Gene Ontology function: GO:0047640 aldose 1-dehydrogenase activity
Cross-references: KEGG R08544; MetaCyc RXN-14234
Rhea entry RHEA:42392.
